DISC1 regulates neurogenesis via Wnt/Beta-catenin signaling
Understanding the Role of DISC1 in Psychiatric Disease and during Normal Development. Nicholas J. Brandon, et al. J Neurosci. 2009 Oct 14;29(41):12768-12775. PMC6665304, F4

DISC1 regulates neurogenesis via Wnt/β-catenin signaling. During canonical Wnt signaling, β-catenin levels are kept low in the cytosol due to GSK3β-mediated phosphorylation which targets β-catenin for degradation. In the presence of Wnt ligands, the receptor complex and downstream signaling machinery is engaged, leading to increased accumulation of β-catenin and transcription of Wnt-dependent genes. In embryonic and adult neural progenitors, DISC1 directly binds and inhibits the function of GSK3β, thereby increasing cytosolic β-catenin concentration and functioning as a positive regulator of Wnt signaling. This function of DISC1 is similar to Akt and Lithium (used to treat mood disorders), which can also inhibit GSK3β, suggesting this pathway plays an important role in psychiatric disease.

Text mining of the figure suggests these Homo sapiens genes: DISC1, GSK3B, CTNNB1
